fusarin C biosynthesis

Organisms with evidence: Fusarium verticillioides, Fusarium fujikuroi
Source: MetaCyc
The source copy stores no step order; order and directions below are inferred from shared metabolites.

Identifier: PWY-7673
Pathway class: Polyketide Biosynthesis; Toxin Biosynthesis
Expected taxonomic range: Fungi

Reaction steps:
1. 4 S-adenosyl-L-methionine + acetyl-CoA + 6 malonyl-CoA + a soluble [acyl-carrier protein] + 5 NADPH + 7 H+ => a (5E,7E,9E,11E,13Z)-5,9,11,13-tetramethylpentadeca-5,7,9,11,13-pentaene-2,4-dioyl-[acp] + 7 coenzyme A + 4 S-adenosyl-L-homocysteine + 6 CO2 + 5 NADP+ + 5 H2O (EC 2.3.1.-; RXN-16738)
   enzyme: fusarin C synthetase [Gibberella moniliformis], encoded by FusA (Q6J228)
   enzyme: fusarin C synthetase [Gibberella fujikuroi], encoded by Fus1 (FFUJ_10058)
   follows step 2
2. a (5E,7E,9E,11E,13Z)-5,9,11,13-tetramethylpentadeca-5,7,9,11,13-pentaene-2,4-dioyl-[acp] + L-homoserine + ATP + NADPH => prefusarin + a soluble [acyl-carrier protein] + AMP + diphosphate + NADP+ + H2O (EC 6.3.2.-; RXN-16739)
   enzyme: fusarin C synthetase [Gibberella moniliformis], encoded by FusA (Q6J228)
   enzyme: fusarin C synthetase [Gibberella fujikuroi], encoded by Fus1 (FFUJ_10058)
3. prefusarin + NADPH + H+ + oxygen => 20-hydroxy-prefusarin + NADP+ + H2O (EC 1.14.13.-; RXN-16740)
   enzyme: prefusarin 20-hydroxylase [Gibberella fujikuroi], encoded by Fus8 (FFUJ_10051)
4. 20-hydroxy-prefusarin + NADPH + H+ + oxygen => 20-hydroxy-13-14 epoxy-prefusarin + NADP+ + H2O (EC 1.14.13.-; RXN-16741)
   enzyme: 20-hydroxy-prefusarin epoxidase [Gibberella fujikuroi], encoded by Fus2 (FFUJ_10057)
5. 20-hydroxy-13-14 epoxy-prefusarin + NADPH + H+ + oxygen => 20-hydroxy-fusarin + NADP+ + H2O (EC 1.14.13.-; RXN-16742)
   enzyme: 20-hydroxy-13-14 epoxy-prefusarin hydroxylase [Gibberella fujikuroi], encoded by Fus2 (FFUJ_10057)
6. 20-hydroxy-fusarin => carboxy-fusarin C (RXN-16743)
   enzyme: 20-hydroxy-fusarin oxygenase [Gibberella fujikuroi], encoded by Fus8 (FFUJ_10051)
7. S-adenosyl-L-methionine + carboxy-fusarin C => fusarin C + S-adenosyl-L-homocysteine (EC 2.1.1.-; RXN-16744)
   enzyme: carboxy-fusarin C O-methyltransferase [Gibberella fujikuroi], encoded by Fus9 (FFUJ_10050)

Genes (5): FusA, Fus1, Fus8, Fus2, Fus9
